Organism: Homo sapiens

Regulation collected from pathway and interaction resources:
- ESR2 (Estrogen receptor beta) induces transcription of [this gene product] [HTRI, HTRIdb, DoRothEA confidence D; PMID 20034404]
- FOXP3 (Forkhead box protein P3) regulates transcription of [this gene product] [HTRIdb; PMID 20554955]
- Transcription factors without a cited paper, each regulates transcription of [this gene product]: CREB1 [HOCOMOCO, JASPAR, RegNetwork, TRED, DoRothEA confidence C]; ETS1 [JASPAR, PAZAR, RegNetwork, TRED, DoRothEA confidence A]; STAT1 [ENCODE-proximal, PAZAR, RegNetwork, TRED, DoRothEA confidence A]
- Binding partners, no direction known: [this gene product] [HINT, HPRD; PMID 10842173, 10946001, 11950836, 18400750]

Intercellular roles and location: intracellular, transmembrane

Target: B3GAT3
Identifier: O94766
Protein name: Galactosylgalactosylxylosylprotein 3-beta-glucuronosyltransferase 3